Organism: Homo sapiens
Source: DIANA-TarBase

Experimentally supported targets (42):
ARHGDIA, ATP5F1B, ATP9A, CALM2, CLDN11, CMTR2, CYTH3, DPY19L4, DRAM1, HAPSTR1, HELZ, HMGA2, HNRNPUL1, IRAK1, JUN, KBTBD2, LGALS3, MAP1B, MAP2K3, MCM3, MIDN, MNT, NBR1, NSD1, NUP98,
OAT, PPP1R18, PRNP, RAB1B, RAB28, RCAN1, RIF1, SEC23A, SIK2, SMAD9, TAOK1, TUBA1B, TUBA1C, UBE2D3, VPS29, ZNF410, ZNF605

microRNA: hsa-miR-490-3p
